MNXR169321: reaction in the MetaNetX namespace

Reaction: 2 H(+) + (2Z,4Z)-2,3-dichloromuconate = O2 + 3,4-dichlorocatechol
Mass and charge balanced.
Compounds:
- H(+) (MNXM1; mnx:PROTON), H, charge 1, SMILES [H+]
- (2Z,4Z)-2,3-dichloromuconate (MNXM9753; chebi:91011), C6H2Cl2O4, charge -2, SMILES O=C([O-])/C=C\C(Cl)=C(\Cl)C(=O)[O-]
- O2 (MNXM735438; chebi:15379), O2, charge 0, SMILES O=O
- 3,4-dichlorocatechol (MNXM741813; chebi:90882), C6H4Cl2O2, charge 0, SMILES OC1=CC=C(Cl)C(Cl)=C1O

The same reaction in each source database:
- Rhea 48980: 3,4-dichlorocatechol + O2 = (2Z,4Z)-2,3-dichloromuconate + 2 H(+)
